Regulator: TSPY1 (testis specific protein Y-linked 1)
Species: Homo sapiens
Database: CollecTRI2
Regulator class: candidate transcription cofactor
Content: signed links from curated resources and from text mining of abstracts (ExTRI2); counts in brackets are statements of an increase or a decrease

Activated targets (1):
- AR (androgen receptor): ExTRI2 (4 up, 1 down); PMID 24586606, 36261201, 24449916, 35117234, 28169398

Repressed targets (3):
- IGFBP3 (insulin like growth factor binding protein 3): ExTRI2; PMID 30815935
- SLC25A25 (solute carrier family 25 member 25): ExTRI2; PMID 30867900
- TP53 (tumor protein p53): ExTRI2 (0 up, 2 down); PMID 29748603

Targets with no sign in the literature, given a positive sign by the database's default rules (5):
- BAX (BCL2 associated X, apoptosis regulator): ExTRI2; PMID 29748603
- CDK1 (cyclin dependent kinase 1): ExTRI2; PMID 29748603, 18591933
- CDKN1A (cyclin dependent kinase inhibitor 1A): ExTRI2; PMID 29748603
- TSPY4 (testis specific protein Y-linked 4): ExTRI2; PMID 23312930
- TSPYL2 (TSPY like 2): ExTRI2; PMID 12619135
